Curated chemical-gene interactions, Comparative Toxicogenomics Database
Organism: Rattus norvegicus

Interactions in context:
- [the compound binds to and results in decreased activity of ADORA1 protein] which results in decreased susceptibility to Clonidine (PMID 8987795)
- [the compound binds to and results in decreased activity of ADORA1 protein] which results in decreased susceptibility to Enkephalin, Ala(2)-MePhe(4)-Gly(5)- (PMID 8987795)
- [the compound binds to and results in decreased activity of ADORA1 protein] which results in decreased susceptibility to N(6)-cyclopentyladenosine (PMID 8987795)

Compound: 1,3-dipropyl-8-(2-amino-4-chlorophenyl)xanthine (MeSH C046379)
